5,6-dihydrocyclopenta-1,2-dithiole-3-thione
Rattus norvegicus, Comparative Toxicogenomics Database, MeSH C522589

5,6-dihydrocyclopenta-1,2-dithiole-3-thione results in increased expression of mRNA:
- Akr7a3, Aldh1a1, Ephx1, Gsta2, Gsta5, Gstm1, Gstp1, Gstt1, Nox4, Nqo1, Ugt2b15 (PMID 19695238)

5,6-dihydrocyclopenta-1,2-dithiole-3-thione results in increased expression of protein:
- Gclc, Gclm, Nfe2l2, Nqo1 (PMID 19121294)

5,6-dihydrocyclopenta-1,2-dithiole-3-thione results in decreased phosphorylation of protein:
- Gclc, Nfe2l2, Nqo1 (PMID 22558124)

5,6-dihydrocyclopenta-1,2-dithiole-3-thione affects the localization of protein:
- Nfe2l2 (PMID 22558124)

Interactions in context:
- 5,6-dihydrocyclopenta-1,2-dithiole-3-thione promotes the reaction [NFE2L2 protein binds to KEAP1 protein] (PMID 22558124)
- KEAP1 protein results in increased susceptibility to 5,6-dihydrocyclopenta-1,2-dithiole-3-thione (PMID 22558124)
- 5,6-dihydrocyclopenta-1,2-dithiole-3-thione affects the localization of and results in increased activity of NFE2L2 protein (PMID 19121294)
- 5,6-dihydrocyclopenta-1,2-dithiole-3-thione results in increased expression of and results in decreased degradation of NFE2L2 protein (PMID 22558124)
- NFE2L2 protein affects the susceptibility to 5,6-dihydrocyclopenta-1,2-dithiole-3-thione (PMID 19121294)
